Organism: Pseudomonas aeruginosa PAO1
Location: Cytoplasmic
Specific function: ATP binding, ATPase activity

Protein: probable ATP-binding component of ABC transporter (PA5252); also called yheS